One subsystem of Recon3D, a genome-scale metabolic model of Homo sapiens: 32 reactions and 42 genes.

1. Malic enzyme  NAD   mitochondrial, EC 1.1.1.38, 1.1.1.39
   L-Malate + NAD+ → CO2 + NADH + Pyruvate  (mitochondria)
   Genes: ME2

2. L-lactate dehydrogenase, mitochondria, EC 1.1.1.27
   L-Lactate + NAD+ ⇌ H+ + NADH + Pyruvate  (mitochondria)
   Genes: LDHA or LDHB or LDHD

3. Pyruvate carboxylase, EC 6.4.1.1
   ATP + Bicarbonate + Pyruvate → ADP + H+ + Oxaloacetate + Phosphate  (mitochondria)
   Genes: PC or PC

4. Malic enzyme  NADP   mitochondrial, EC 1.1.1.40
   L-Malate + NADP+ → CO2 + NADPH + Pyruvate  (mitochondria)
   Genes: ME2 or ME3

5. Methyglyoxylate synthase 2 (from g3p)
   Glyceraldehyde 3-phosphate → Methylglyoxal + Phosphate  (cytosol)

6. Aldose reductase (methylglyoxal), EC 1.1.1.-
   H+ + Methylglyoxal + NADPH → Acetol cytosol + NADP+  (cytosol)
   Genes: AKR1A1 or AKR7A2 or AKR1A1 or AKR1B1

7. Aldose reductase (acetol)
   Acetol cytosol + H+ + NADPH → (S)-Propane-1,2-diol + NADP+  (cytosol)
   Genes: AKR1A1 or AKR7A2 or AKR1A1 or AKR1B1

8. Lacaldehyde reductase (S-propane-1,2-diol forming), EC 1.1.1.77
   (S)-Propane-1,2-diol + NAD+ → H+ + L-Lactaldehyde + NADH  (cytosol)
   Genes: ADH6 or ADH1B or (ADH1B and ADH1A) or ADH5 or ADH1C or PTGR3 or ADHFE1 or ADH4 or ADH1A or (ADH1C and ADH1A) or PTGR3 or (ADH1B and ADH1C) or ADH7

9. Lactaldehyde dehydrogenase, EC 1.2.1.22
   H2O + L-Lactaldehyde + NAD+ → 2 H+ + L-Lactate + NADH  (cytosol)
   Genes: ALDH3A1 or ALDH9A1 or ALDH1A2 or ALDH3A2 or ALDH3B2 or ALDH1A2 or ALDH3B1 or ALDH1A1 or ALDH1A2 or ALDH7A1 or ALDH1A3

10. L-Lactate dehydrogenase, cytosolic/mitochondrial
   2 Ferricytochrome c [mitochondria] + L-Lactate [cytosol] → 2 Ferrocytochrome C [mitochondria] + 2 H+ [cytosol] + Pyruvate [cytosol]
   Genes: CYB5D1

11. D-lactate dehydrogenase, EC 1.1.1.28
   D-Lactate + NAD+ ⇌ H+ + NADH + Pyruvate  (cytosol)
   Genes: LDHD or LDHD

12. Propane-1, 2-Diol:NAD+ 1-Oxidoreductase
   H+ + L-Lactaldehyde + NADPH → (R)-Propane-1,2-diol + NADP+  (cytosol)
   Genes: AKR1B1 or AKR1B10

13. Alcohol dehydrogenase (D-1,2-propanediol), EC 1.1.1.77
   (R)-Propane-1,2-diol + NAD+ → H+ + D-Lactaldehyde + NADH  (cytosol)
   Genes: ADH4 or PTGR3 or ADH1B or ADH5 or ADH7 or (ADH1B and ADH1A) or ADH1A or ADH6 or ADHFE1 or (ADH1B and ADH1C) or (ADH1C and ADH1A) or PTGR3 or ADH1C

14. Alcohol dehydrogenase (D-lactaldehyde)
   D-Lactaldehyde + NAD+ → H+ + Methylglyoxal + NADH  (cytosol)
   Genes: ADH1C or ADHFE1 or (ADH1C and ADH1A) or ADH4 or ADH6 or PTGR3 or (ADH1B and ADH1A) or ADH5 or ADH1A or ADH1B or PTGR3 or ADH7 or (ADH1B and ADH1C)

15. Lactoylglutathione lyase, EC 4.4.1.5
   Reduced glutathione + Methylglyoxal → (R)-S-Lactoylglutathione  (cytosol)
   Genes: GLO1

16. D-Lactaldehyde NAD+ oxidoreductase (glutathione-formylating)
   Reduced glutathione + D-Lactaldehyde + NAD+ ⇌ H+ + (R)-S-Lactoylglutathione + NADH  (cytosol)
   Genes: ADH5

17. Hydroxyacylglutathione hydrolase, EC 3.1.2.6
   H2O + (R)-S-Lactoylglutathione → Reduced glutathione + H+ + D-Lactate  (cytosol)
   Genes: HAGH or HAGHL or HAGHL

18. (R)-Lactate:Ferricytochrome-C 2-Oxidoreductase
   2 Ferricytochrome c [mitochondria] + D-Lactate [cytosol] → 2 Ferrocytochrome C [mitochondria] + 2 H+ [cytosol] + Pyruvate [cytosol]
   Genes: LDHD or CYB5D1

19. D-Lactaldehyde:NADP+ 1-oxidoreductase
   H+ + Methylglyoxal + NADPH → D-Lactaldehyde + NADP+  (cytosol)
   Genes: GRHPR

20. Lactaldehyde dehydrogenase, EC 1.2.1.3, 1.2.1.23
   H2O + D-Lactaldehyde + NAD+ → 2 H+ + D-Lactate + NADH  (cytosol)
   Genes: ALDH3A1 or ALDH9A1 or ALDH1A2 or ALDH3A2 or ALDH3B2 or ALDH1A2 or ALDH3B1 or ALDH1A1 or ALDH1A2 or ALDH7A1 or ALDH1A3

21. Propane-1,2-diol:NADP+ 1-oxidoreductase, EC 1.1.1
   H+ + D-Lactaldehyde + NADPH → (R)-Propane-1,2-diol + NADP+  (cytosol)
   Genes: AKR7A2 or AKR1B1 or AKR1A1 or AKR1A1

22. Aldose reductase, EC 1.2.1.19, 1.2.1.49, 1.2.1.23
   H2O + Methylglyoxal + NADP+ → 2 H+ + NADPH + Pyruvate  (cytosol)

23. Alcohol dehydrogenase (L-lactaldehyde), EC 1.1.1.6, 1.1.1.21, 1.1.1.78
   L-Lactaldehyde + NAD+ → H+ + Methylglyoxal + NADH  (cytosol)
   Genes: ADH1C or ADHFE1 or (ADH1C and ADH1A) or ADH4 or ADH6 or PTGR3 or (ADH1B and ADH1A) or ADH5 or ADH1A or ADH1B or PTGR3 or ADH7 or (ADH1B and ADH1C)

24. Acetol monooxygenase
   Acetol cytosol + H+ + NADPH + O2 → 2 H2O + Methylglyoxal + NADP+  (cytosol)
   Genes: CYP2E1

25. Acetyl CoA hydrolase  mitochondrial  irreversible, EC 3.1.2.1
   Acetyl-CoA + H2O → Acetate + CoA + H+  (mitochondria)
   Genes: ACOT12

26. Acetyl-CoA hydrolase, EC 3.1.2.1
   Acetyl-CoA + H2O → Acetate + CoA + H+  (cytosol)
   Genes: ACOT12

27. Acetone monooxygenase
   Acetone + H+ + NADPH + O2 → Acetol cytosol + H2O + NADP+  (cytosol)
   Genes: CYP2E1

28. Hydroxyacylglutathione hydrolase  mitochondrial, EC 3.1.2.6
   H2O + (R)-S-Lactoylglutathione → Reduced glutathione + H+ + D-Lactate  (mitochondria)
   Genes: HAGH

29. Lactaldehyde dehydrogenase, mitochondrial, EC 1.2.1.22
   H2O + L-Lactaldehyde + NAD+ → 2 H+ + L-Lactate + NADH  (mitochondria)
   Genes: ALDH6A1 or ALDH5A1 or ALDH4A1 or ALDH18A1 or ALDH2 or ALDH5A1 or ALDH1B1 or ALDH4A1

30. Malic enzyme (NADP), EC 1.1.1.40
   L-Malate + NADP+ → CO2 + NADPH + Pyruvate  (cytosol)
   Genes: ME1

31. Methylglyoxal synthase, EC 4.2.3.3
   Dihydroxyacetone phosphate → Methylglyoxal + Phosphate  (cytosol)

32. Transport reaction
   DUMP [mitochondria] → DUMP [cytosol]

Genes: ADH4, PTGR3, ADH1B, ADH5, ADH7, ADH1A, ADH6, ADHFE1, ADH1C, AKR1A1, AKR7A2, AKR1B1, ALDH3A1, ALDH9A1, ALDH1A2, ALDH3A2, ALDH3B2, ALDH3B1, ALDH1A1, ALDH7A1, ALDH1A3, ME2, ME3, ACOT12, AKR1B10, CYP2E1, GLO1, HAGH, HAGHL, LDHD, GRHPR, CYB5D1, ALDH6A1, ALDH5A1, ALDH4A1, ALDH18A1, ALDH2, ALDH1B1, LDHA, LDHB, ME1, PC

Subsystem: Pyruvate metabolism